2-methyleneglutarate mutase
KEGG ortholog K20450
Symbol: mgm
EC: 5.4.99.4

Reactions catalysed:
- 2-Methyleneglutarate <=> Methylitaconate (R03908)

Pathways:
- Nicotinate and nicotinamide metabolism (map00760)
- Microbial metabolism in diverse environments (map01120)

Functional classification:
- Enzymes > 5. Isomerases > 5.4  Intramolecular transferases > 5.4.99  Transferring other groups > 5.4.99.4  2-methyleneglutarate mutase

Cross-references:
- GO: 0047548

References:
- Beatrix B et al. Cloning, sequencing and expression of the gene encoding the coenzyme B12-dependent 2-methyleneglutarate mutase from Clostridium barkeri in Escherichia coli. Eur J Biochem 221:101-9 (1994) PMID:8168499
